# hsa-miR-155-5p (part 2 of 2)

Organism: Homo sapiens
Source: miRTarBase
Content: experimentally tested microRNA to target interactions; genes are those of the organism named

Repressed targets with strong evidence, continued:
- SOCS6: Luciferase reporter assay, qRT-PCR, Western blot; PMID 26692956, 27811366
- SOX1: ChIP-seq, Immunohistochemistry (IHC), Luciferase reporter assay, qRT-PCR, Western blotting (site UUCAAGUAAUCUGACAGCAUUAA); Luciferase reporter assay, Western blotting, qRT-PCR, Immunohistochemistry (IHC) (site UUCAAGUAAUCUGACAGCAUUAA); PMID 32675943, 34876142
- SOX6: Luciferase reporter assay, qRT-PCR, Western blot (site uuUUCAAUUGUUGGUGGCAUUAA, agugUUGUAUGGCUAGCAUUGu ); PMID 21989846
- SPI1: Luciferase reporter assay (site CCCCGCUGGCCAUAGCAUUAA, CCCCGCUGGCCUGAAUUCGA); Reporter assay; Luciferase reporter assay, Western blot (site cgcuggccauagcauuaagcccucgccc, cgcuggccauagaugcaugcccucgccc); qRT-PCR, Luciferase reporter assay, Immunoprecipitaion, Western blot; PMID 19386588, 20680360, 25288398, 25092144
- STAT1: Luciferase reporter assay, Western blot; PMID 28418858
- TAB2: Luciferase reporter assay, Microarray, qRT-PCR, Western blot (site GCCUUAAAAUAAAAAAGCAUUAA); Luciferase reporter assay, Microarray, qRT-PCR, Western blot; Luciferase reporter assay (site UAAU, AUUA); Reporter assay; Luciferase reporter assay, Microarray, qRT-PCR, Western blot, Reporter assay, Reporter assay;Other, HITS-CLIP; PMID 19193853, 20852130, 23449975, 20680360, 20029422
- TAF5L: Reporter assay;Other; PMID 20584899
- TBC1D14: Reporter assay;Other; PMID 20584899
- TCF4: Luciferase reporter assay, Western blotting, qRT-PCR, Immunofluorescence, In situ hybridization (site TTAAGGATCAGT.........AGCATTAA//UUAAGGAUCAGU......AGCAUUAA); PMID 36069070
- TERF1: Luciferase reporter assay, Western blotting, immunohistochemistry; PMID 24876105
- TFAM: Luciferase reporter assay, qRT-PCR; PMID 25869329
- THRB: Luciferase reporter assay, Real time PCR; PMID 24849932
- TLE4: Reporter assay;Other; PMID 20584899
- TM6SF1: Luciferase reporter assay, Reporter assay;Other (site AGCAUUA); PMID 17881434
- TP53INP1: Western blot, Luciferase reporter assay, Reporter assay (site UUUUUACACACUAACAUUAGCAUUAA); Microarray, qRT-PCR, Western blot (site UUACACACUAACAUUAGCAUUAA); Reporter assay;Other; Immunohistochemistry, Luciferase reporter assay, Microarray, qRT-PCR, Western blot; Luciferase reporter assay (site uuacacacuaacauuagcauuaa, uuacacacuaacaugucugguaa); qRT-PCR, Western blot; Western blot; Luciferase reporter assay, Western blotting, qRT-PCR, RNA pull down assay (site AGCAUUAA); PMID 17911264, 21093163, 20584899, 23209550, 24152184, 23568502, 25601564, 35070952
- TRAK1: Reporter assay;Other; PMID 20584899
- TRIM32: ChIP-seq, Luciferase reporter assay, Western blot; PMID 26497687
- TRIP13 (thyroid hormone receptor interactor 13): Reporter assay;Other; PMID 20584899
- TSHZ3 (teashirt zinc finger homeobox 3): Luciferase reporter assay; Luciferase reporter assay, Other; PMID 19177201, 20026422
- TSPAN14: Reporter assay;Other; PMID 20584899
- UBQLN1: Reporter assay;Other; PMID 20584899
- UQCRFS1: Luciferase reporter assay, Western blot; PMID 20550618
- VHL: Luciferase reporter assay, qRT-PCR; PMID 23353819
- VPS18: Reporter assay; PMID 20584899
- VPS35L: Reporter assay;Other; PMID 20584899
- WBP1L: Reporter assay;Other; PMID 20584899
- WEE1: Reporter assay;Other; PMID 20584899
- WWC1: Reporter assay;Other; PMID 20584899
- ZBTB18: PAR-CLIP, luciferasereporterassay, westernblotting, qrt-pcr; PMID 33357126
- ZIC3: Luciferase reporter assay (site GAUUAUAACUGCUUUAGCAUUAA, UGAACUUUUCCUCAAAGCAUUAC); Luciferase reporter assay; Luciferase reporter assay, Other; PMID 18367535, 19177201, 20584899, 20026422
- ZNF254: Reporter assay;Other; PMID 20584899
- ZNF28: Reporter assay;Other; PMID 20584899
- ZNF611 (zinc finger protein 611): Western blot; PMID 20584899
- ZNF652: Luciferase reporter assay (site GUGAGAUUAAUCCAGAGCAUUAAU, UUUCACAGUAUAUCAAGCAUUAUA); Reporter assay;Other; Western blot; PMID 18367535, 20584899, 22797073

Tested and not found to be a functional target (36):
- ACTR2 (actin related protein 2): Reporter assay;Other; PMID 20584899
- ARPC3 (actin related protein 2/3 complex subunit 3): Reporter assay;Other; PMID 20584899
- CAB39 (calcium binding protein 39): Reporter assay;Other; PMID 20584899
- CCDC82 (coiled-coil domain containing 82): Reporter assay;Other; PMID 20584899
- CDC40 (cell division cycle 40): Reporter assay;Other; PMID 20584899
- CHD9 (chromodomain helicase DNA binding protein 9): Reporter assay;Other; PMID 20584899
- FLI1 (Fli-1 proto-oncogene, ETS transcription factor): Western blot; PMID 18950466
- GABARAPL1 (GABA type A receptor associated protein like 1): Reporter assay;Other; PMID 20584899
- GCFC2 (GC-rich sequence DNA-binding factor 2): Reporter assay;Other; PMID 20584899
- HAL (histidine ammonia-lyase): Reporter assay;Other; PMID 20584899
- HERC4 (HECT and RLD domain containing E3 ubiquitin protein ligase 4): Reporter assay;Other; PMID 20584899
- ICAM1 (intercellular adhesion molecule 1): Luciferase reporter assay; PMID 19949084
- KRCC1 (lysine rich coiled-coil 1): Reporter assay;Other; PMID 20584899
- MTNAP1 (mitochondrial nucleoid associated protein 1): Reporter assay;Other; PMID 20584899
- MYO1D (myosin ID): Reporter assay;Other; PMID 20584899
- NFATC2IP (nuclear factor of activated T cells 2 interacting protein): Luciferase reporter assay; PMID 17881434
- NOVA1 (NOVA alternative splicing regulator 1): Reporter assay;Other; PMID 20584899
- PLS1 (plastin 1): Reporter assay;Other; PMID 20584899
- RAC1 (Rac family small GTPase 1): Reporter assay;Other; PMID 20584899
- RBAK (RB associated KRAB zinc finger): Reporter assay;Other; PMID 20584899
- SELE (selectin E): Luciferase reporter assay; PMID 19949084
- SLC33A1 (solute carrier family 33 member 1): Reporter assay;Other; PMID 20584899
- SLC35F2 (solute carrier family 35 member F2): Reporter assay;Other; PMID 20584899
- SMAD3 (SMAD family member 3): Western blot; PMID 21036908
- SMAD4 (SMAD family member 4): Western blot; PMID 21036908
- SSX2IP (SSX family member 2 interacting protein): Reporter assay;Other; PMID 20584899
- TBC1D8B (TBC1 domain family member 8B): Reporter assay;Other; PMID 20584899
- TCF12 (transcription factor 12): Reporter assay;Other; PMID 20584899
- TOMM20 (translocase of outer mitochondrial membrane 20): Reporter assay;Other; PMID 20584899
- TTF1 (transcription termination factor 1): Reporter assay;Other; PMID 20584899
- UBTD2 (ubiquitin domain containing 2): Reporter assay;Other; PMID 20584899
- YWHAZ (tyrosine 3-monooxygenase/tryptophan 5-monooxygenase activation protein zeta): Reporter assay;Other; PMID 20584899
- ZNF248 (zinc finger protein 248): Reporter assay;Other; PMID 20584899
- ZNF493 (zinc finger protein 493): Reporter assay;Other; PMID 20584899
- ZNF561 (zinc finger protein 561): Reporter assay;Other; PMID 20584899
- ZNF83 (zinc finger protein 83): Reporter assay;Other; PMID 20584899

Weak evidence from Flow, Immunoblot, Microarray, qRT-PCR, PMID 23603793 (1):
- PATJ (PATJ crumbs cell polarity complex component)

Weak evidence from HITS-CLIP, PMID 19536157 (2):
- TYRP1 (tyrosinase related protein 1)
- FOXE1 (forkhead box E1)

Weak evidence from HITS-CLIP, PMID 22473208 (82):
AAK1, ABI2, ADD3, AGTRAP, AKAP10, BTBD1, CBL, CCNT2, CDC37, CHD7, CHURC1, CPEB4, CREB3L2, DCAF10, DDX3Y, DMTF1, DPY19L1, ENTPD1, EZH1, FEZ2, FGL2, GALC, GANAB, HLA-DPA1, HMGCS1,
IFIT5, INPP5A, IRF2BP2, KCNN3, KCTD3, KCTD5, KIF3A, KLHL42, KMT5A, KPNA5, MEX3C, MIDN, MKLN1, N4BP1, NAA16, NEMP1, NFAT5, OSTM1, PDCD4, PIK3CA, PTAR1, REV1, RGL1, RPS20, S1PR1,
SARAF, SERGEF, SIRT1, SLC11A2, SP1, SRSF1, SSH2, SSU72, STRN3, SWSAP1, TADA2B, TAPT1, TMEM123, TTC8, TWSG1, UBE2G1, UBXN2B, USP8, VCPIP1, WDR82, XPNPEP1, YEATS2, ZBTB38, ZKSCAN1, ZNF160,
ZNF260, ZNF300, ZNF431, ZNF468, ZNF492, ZNF98, ZSWIM6

Weak evidence from HITS-CLIP, PMID 23824327 (5):
CHRDL1, CNPPD1, MARVELD1, TDRD6, ZNF500

Weak evidence from Microarray, PMID 19193853 (15):
- BCAT1 (branched chain amino acid transaminase 1)
- CAMTA1 (calmodulin binding transcription activator 1)
- CREBRF (CREB3 regulatory factor)
- CTLA4 (cytotoxic T-lymphocyte associated protein 4)
- DOCK4 (dedicator of cytokinesis 4)
- EHD1 (EH domain containing 1)
- HNRNPA3P1 (heterogeneous nuclear ribonucleoprotein A3 pseudogene 1)
- KRAS (KRas proto-oncogene, GTPase): Reporter assay;Other; PMID 20584899
- LAT2 (linker for activation of T cells family member 2)
- NAMPT (nicotinamide phosphoribosyltransferase)
- PAPOLA (poly(A) polymerase alpha)
- PELI1 (pellino E3 ubiquitin protein ligase 1)
- SERTAD2 (SERTA domain containing 2)
- SLC39A10 (solute carrier family 39 member 10)
- ZNF236 (zinc finger protein 236)

Weak evidence from Microarray, PMID 23807165 (3):
KLF9, RAPH1, RAB3B

Weak evidence from Microarray, qRT-PCR, PMID 19193853 (1):
- CUX1 (cut like homeobox 1)

Weak evidence from Microarray, qRT-PCR, PMID 22815788 (6):
ETNK2, PEA15, PTN, TRPS1, WNK1, ZNF714

Weak evidence from PAR-CLIP, PMID 20371350 (5):
CDV3, EEF2, MTRNR2L3, MTRNR2L9, ZNF644

Weak evidence from PAR-CLIP, PMID 21572407 (6):
ELK4, KLHL28, PRRC1, RORA, UBL3, ZNF678

Weak evidence from PAR-CLIP, PMID 22012620 (3):
- MTRNR2L5 (MT-RNR2 like 5 (pseudogene))
- MTRNR2L7 (MT-RNR2 like 7 (pseudogene))
- PLEKHA2 (pleckstrin homology domain containing A2)

Weak evidence from PAR-CLIP, PMID 22100165 (14):
- ACOX1 (acyl-CoA oxidase 1)
- AKT1 (AKT serine/threonine kinase 1)
- ANKRD12 (ankyrin repeat domain 12)
- CHD8 (chromodomain helicase DNA binding protein 8)
- FCAMR (Fc alpha and mu receptor)
- HHIP (hedgehog interacting protein)
- PCCA (propionyl-CoA carboxylase subunit alpha)
- PHACTR2 (phosphatase and actin regulator 2)
- RAB3IP (RAB3A interacting protein)
- RHEBP1 (RHEB pseudogene 1)
- SANBR (SANT and BTB domain regulator of CSR)
- SLC35A1 (solute carrier family 35 member A1)
- UQCRB (ubiquinol-cytochrome c reductase binding protein)
- XPR1 (xenotropic and polytropic retrovirus receptor 1)

Weak evidence from PAR-CLIP, PMID 22291592 (6):
- CSNK1G2 (casein kinase 1 gamma 2)
- CYP1A1 (cytochrome P450 family 1 subfamily A member 1)
- DENND1B (DENN domain containing 1B)
- DOK2 (docking protein 2)
- FAM76A (family with sequence similarity 76 member A)
- FITM2 (fat storage inducing transmembrane protein 2)

Weak evidence from PAR-CLIP, PMID 23446348 (4):
- ADAMTS4 (ADAM metallopeptidase with thrombospondin type 1 motif 4)
- TLCD5 (TLC domain containing 5)
- SPRED1 (sprouty related EVH1 domain containing 1)
- CNOT6 (CCR4-NOT transcription complex subunit 6)

Weak evidence from PAR-CLIP, PMID 23592263 (6):
CDKN1B, CSRP2, KANSL1, SELENOT, ZFP36, ZNF148

Weak evidence from PAR-CLIP, PMID 24398324 (1):
- ZNF703 (zinc finger protein 703)

Weak evidence from PAR-CLIP, PMID 26701625 (1):
CS

Weak evidence from PAR-CLIP, PMID 27292025 (2):
GEN1, MTRNR2L1

Weak evidence from Proteomics, PMID 17881434 (1):
- AGRN (agrin)

Weak evidence from Proteomics, PMID 18262046 (1):
FAM120A

Weak evidence from Proteomics, PMID 18668040 (409):
- ABCC4
- ABHD16A
- ACOT7 (acyl-CoA thioesterase 7)
- ADH5 (alcohol dehydrogenase 5 (class III), chi polypeptide)
- AGL
- AIFM1
- AIMP1
- AKR1C3
- AKR7A2
- ALDH1A2
- ALDH3A2
- ALDH5A1
- ALDH9A1 (aldehyde dehydrogenase 9 family member A1)
- ANPEP
- AP1G1
- ARGLU1
- ARL5A
- ARL6IP5: Reporter assay;Other; PMID 20584899
- ARL8B
- ASB6
- ASNS
- ASPH
- ATL2 (atlastin GTPase 2)
- ATP13A1 (ATPase 13A1)
- ATP6V1H
- ATPAF1
- ATXN10 (ataxin 10)
- AURKA (aurora kinase A)
- AURKB
- AXL
- B4GALT1
- BAG5
- BCL7C (BAF chromatin remodeling complex subunit BCL7C)
- BPNT2
- BRI3BP
- BUD31
- CAB39L (calcium binding protein 39 like)
- CALU
- CARS1
- CARS2
- CAT
- CBR4: Reporter assay;Other; PMID 20584899
- CCDC137
- CCL2
- CCT2
- CD109
- CD81
- CDC42BPB
- CDC73
- CDH13
- CDK2
- CDK4
- CDK5
- CDKN2A
- CEP55
- CFL2
- CHAF1B
- CHRAC1
- CHTOP
- CIAO1
- CIAO2B
- CISD2
- CLINT1
- CLTA (clathrin light chain A)
- CLTC
- CMSS1
- CNDP2
- CNNM3
- CNOT10 (CCR4-NOT transcription complex subunit 10)
- CNOT12
- CNOT9
- COG2
- COL4A2
- COLGALT1
- COPS3
- CORO1B
- CPD
- CPT1A
- CRAT
- CSE1L
- CSNK1A1L
- CTNNA1
- CTNNBL1
- CTSA
- CUTA
- CYFIP1
- DAG1 (dystroglycan 1)
- DBN1
- DDB2
- DDRGK1
- DDX10
- DDX17
- DEGS1
- DEK
- DHCR24
- DIAPH3
- DMD
- DNAAF5
- DNAJC2
- DNMT1
- DRAP1
- DYNC2H1
- ECI1
- ECPAS
- EEF1A2
- EIF2B2
- EIF2B5
- EIF3A
- EIF3C
- EIF3CL
- EIF3E
- EIF3F (eukaryotic translation initiation factor 3 subunit F)
- EIF3G (eukaryotic translation initiation factor 3 subunit G)
- EIF3J
- EIF4A1
- EIF4E2
- EIF4G2
- EOGT
- EPB41L2
- EPRS1
- ERBIN
- ERGIC1
- ERI1 (exoribonuclease 1)
- ESRRA
- EXOC2
- EXOC3
- EXOC7
- F5
- FAM3C
- FASTKD1
- FDFT1
- FGF2
- FIP1L1
- FKBP3
- FLNA
- FLNB
- FMNL3
- FNDC3B (fibronectin type III domain containing 3B)
- FOXK1
- FSTL1
- FUBP1
- FUBP3 (far upstream element binding protein 3)
- GAPVD1
- GAR1
- GCLC
- GEMIN5
- GET1
- GHITM
- GLB1
- GLG1
- GLIPR1 (GLI pathogenesis related 1)
- GLIPR2
- GMPPA
- GMPS
- GNAS
- GNB4
- GNPNAT1
- GOLPH3
- GOLT1B: Reporter assay;Other; PMID 20584899
- GPAM
- GPT2
- GRPEL1 (GrpE like 1, mitochondrial)
- HAX1
- HDHD5
- HK2
- HSD17B7
- HSPA4L
- HTRA1
- IER3IP1
- IFT25
- IGF2R (insulin like growth factor 2 receptor)
- INA
- INTS10 (integrator complex subunit 10)
- INTS4
- INTS7
- INTS8
- IPO8
- ITGB4
- ITGB5
- JUNB (JunB proto-oncogene, AP-1 transcription factor subunit)
- JUP
- KANK2
- KDM1A
- KIF14
- KIF22
- KRT6B
- L2HGDH (L-2-hydroxyglutarate dehydrogenase)
- LARS1
- LEMD3
- LIN7C: Reporter assay;Other; PMID 20584899
- LNPK
- LONP2
- LPGAT1
- LRRC40
- LSM3
- LTN1
- LUC7L2
- LUC7L3
- LUZP1
- MACROH2A1
- MAN1A2
- MARCKS (myristoylated alanine rich protein kinase C substrate)
- MAT2B
- MAVS (mitochondrial antiviral signaling protein)
- MBLAC2
- MCAM
- MECR
- METAP2
- MFF
- MGST2
- MIA2
- MMUT
- MOV10
- MPP2
- MRPL16
- MRPS34
- MRS2
- MTAP
- MTARC2 (mitochondrial amidoxime reducing component 2)
- MTFMT
- MTHFD2
- MUS81
- MYG1
- MYO6
- NAA25 (N-alpha-acetyltransferase 25, NatB auxiliary subunit)
- NAA50
- NASP
- NCAPD2
- NCAPG
- NCKAP1
- NES (nestin)
- NEU1
- NEUROG1
- NFYC
- NHERF2
- NMD3
- NOB1
- NOLC1
- NOTCH2
- NR3C1
- NSA2
- NSUN5
- NUCKS1
- NUP155
- NUP42
- NUP62
- OBSCN
- OGFOD1
- OSBPL10
- OSBPL9
- OTULIN (OTU deubiquitinase with linear linkage specificity)
- OVCA2
- OXCT1
- OXNAD1
- P3H3
- PACSIN2
- PACSIN3
- PALLD
- PAM16
- PAXBP1
- PAXX (PAXX non-homologous end joining factor)
- PBRM1: Reporter assay;Other; PMID 20584899
- PCCB (propionyl-CoA carboxylase subunit beta)
- PCNT
- PCYOX1
- PDAP1
- PDCD10
- PDE12
- PDK1
- PFDN4
- PGRMC2
- PHF6
- PHGDH
- PLAUR
- PLEKHA5
- PLK1
- PNPLA4
- PNPLA8
- PNPT1
- POGLUT2
- POGLUT3
- POLR1B (RNA polymerase I subunit B)
- POLR1G
- POLR2C
- PPFIBP1
- PPM1G
- PPP2R2A
- PRKAR2A
- PRSS21
- PSAT1
- PSEN1 (presenilin 1)
- PSME3
- PSME4
- PTMS
- PUS7
- PYGL (glycogen phosphorylase L)
- QPCTL
- QRICH1
- RAB14
- RAB2A
- RAB30 (RAB30, member RAS oncogene family)
- RAB6C
- RAD1
- RAD23B
- RAP1B
- RARS1
- RBM22
- RBM42
- RBPJ
- RDH13
- RETSAT
- RICTOR
- RIF1
- RING1
- RIOK2
- RNF2
- RO60
- RP2
- RPAP1 (RNA polymerase II associated protein 1)
- RPL39
- RPRD1A
- RRAGA
- RRM2 (ribonucleotide reductase regulatory subunit M2)
- RTN3
- S100A11
- SCD
- SEC24B
- SGPL1
- SIN3A
- SKIC3
- SLC12A4
- SLC1A5
- SLC25A19
- SLC27A2
- SLC30A7
- SLC38A5
- SLC39A14
- SLC7A1
- SLC7A11 (solute carrier family 7 member 11)
- SMARCD2
- SMARCE1 (SWI/SNF related BAF chromatin remodeling complex subunit E1)
- SNTB2
- SNX6
- SPCS1
- SPECC1
- SPIN1
- SRPK2
- SRSF2
- STAG2
- STAT3
- STIM1
- STK24
- STRBP
- STRN (striatin)
- STX5 (syntaxin 5)
- STXBP2
- SUPT5H
- SUZ12
- TCEA1
- TFCP2
- TFPI
- TGM2
- THBS1
- THOC7
- TICAM2 (TIR domain containing adaptor molecule 2)
- TIMM13
- TIMM8A
- TJP1
- TMBIM6
- TMEM33
- TMOD3
- TMTC3
- TMX3
- TNFAIP2
- TOMM34
- TPBG
- TPD52 (tumor protein D52)
- TPP2 (tripeptidyl peptidase 2)
- TPRKB (TP53RK binding protein)
- TRIO
- TRMT1
- TSLIG3B
- TSPAN3
- TYSND1
- UAP1
- UBA2
- UBA3
- UBE2D2
- UBE2D3
- UBE2H
- UBE2J2
- UBQLN2
- UBR4
- UBXN1
- UGDH
- UGT8
- UPF2: Reporter assay;Other; PMID 20584899
- VAV2
- VBP1
- VPS36
- VPS4B
- WDR11
- XPC
- XPO1
- YARS1
- YBX3
- ZNF207
- ZNF384
- ZNRD2

Weak evidence from Proteomics, PMID 19136465 (1):
- EEF1E1 (eukaryotic translation elongation factor 1 epsilon 1)

Weak evidence from Proteomics, PMID 19193853 (3):
- CCR9 (C-C motif chemokine receptor 9)
- HNRNPA3 (heterogeneous nuclear ribonucleoprotein A3)
- SEPTIN11 (septin 11)

Weak evidence from Proteomics, PMID 19289835 (1):
- GSK3B (glycogen synthase kinase 3 beta)

Weak evidence from Proteomics, PMID 19386588 (1):
CDH2

Weak evidence from Proteomics, PMID 20209161 (1):
- RSF1 (remodeling and spacing factor 1)

Weak evidence from Proteomics, PMID 20371610 (1):
PDPR

Weak evidence from Proteomics, PMID 20584899 (14):
ANTXR1, CDH6, CLIC4, DR1, GNL3L, IL6, MEST, MMS22L, MTREX, RTF2, TMEM167A, TRIM24, VANGL1, WNT5A

Weak evidence from Proteomics, PMID 21030878 (1):
ADAM10

Weak evidence from Proteomics, PMID 21310411 (1):
TNPO1

Weak evidence from Proteomics;Other, PMID 20584899 (4):
- CD36 (CD36 molecule (CD36 blood group))
- RREB1 (ras responsive element binding protein 1)
- ZKSCAN5 (zinc finger with KRAB and SCAN domains 5)
- ZNF273 (zinc finger protein 273)

Weak evidence from pSILAC, PMID 18668040 (7):
- CDK5RAP3 (CDK5 regulatory subunit associated protein 3)
- DNAJC19 (DnaJ heat shock protein family (Hsp40) member C19)
- MSI2 (musashi RNA binding protein 2): Western blot; PMID 20584899
- PPP5C (protein phosphatase 5 catalytic subunit)
- PRAF2 (PRA1 domain family member 2)
- RAB6D (RAB6D, member RAS oncogene family)
- TWF1 (twinfilin actin binding protein 1)

Weak evidence from pSILAC, Proteomics, PMID 18668040 (8):
- ARFIP1 (ARF interacting protein 1): Reporter assay;Other; PMID 20584899
- MTARC1 (mitochondrial amidoxime reducing component 1)
- DCAF7 (DDB1 and CUL4 associated factor 7)
- POLE3 (DNA polymerase epsilon 3, accessory subunit): Reporter assay;Other; PMID 20584899
- IKBIP (IKBKB interacting protein)
- RHEB (Ras homolog, mTORC1 binding): Reporter assay;Other; PMID 20584899
- UBE2J1 (ubiquitin conjugating enzyme E2 J1)
- TBCA (tubulin folding cofactor A): Reporter assay;Other; PMID 20584899

Weak evidence from pSILAC, Proteomics;Other, PMID 18668040 (67):
AMIGO2, ANKFY1, ARFIP2, ARL10, ARL5B, ATG3, ATP6V1C1, BET1, CBFB, CHAF1A, CTNNB1, CUL4B, CYP51A1, DIPK2A, DNAJB1, DPP7, DSG2, EDEM3, ERMP1, FADS1, FAR1, FMNL2, GNA13, HSD17B12, HSDL1,
KRT80, LCLAT1, LPL, LY6K, MOSPD2, MPZL1, MYO1E, NT5E, PDE3A, PLXND1, PODXL, POLE4, PPL, PRKCI, PSMG1, PTPRJ, RAB23, RAB27B, RAB34, RAB5C, RAB6A, RAI14, RCN2, RCOR1, SACM1L,
SCAMP1, SH3BP4, SLC25A40, SLC30A1, SNAP29, SYNE2, SYPL1, TACSTD2, TMT1A, TNFRSF10A, TRAM1, TXNDC12, TXNRD1, UFL1, VAMP3, VEZF1, WDFY1

Weak evidence from qRT-PCR, PMID 21310411 (2):
FLT1 VCAM1

Weak evidence from qRT-PCR, PMID 22785227 (2):
ITK, IL2

Weak evidence from qRT-PCR, PMID 23428672 (1):
- SOCS3 (suppressor of cytokine signaling 3)
